a 3,N(4)-etheno-2'-deoxycytidine in single-stranded DNA + 2-oxoglutarate + O2 + H2O = a 2'-deoxycytidine in single-stranded DNA + glyoxal + succinate + CO2
Rhea reaction RHEA:70471

Left side:
- a 3,N(4)-etheno-2'-deoxycytidine in single-stranded DNA: GENERIC:17906; reactive part 3,N(4)-etheno-dCMP residue (CHEBI:189585)
- 2-oxoglutarate [2-oxoglutarate(2−)]: CHEBI:16810; formula C5H4O5, charge -2; SMILES O=C([O-])CCC(=O)C(=O)[O-]
- O2 [dioxygen]: CHEBI:15379; formula O2, charge 0; SMILES O=O
- H2O [water]: CHEBI:15377; formula H2O, charge 0; SMILES O
Right side:
- a 2'-deoxycytidine in single-stranded DNA: GENERIC:12846; reactive part dCMP residue (CHEBI:85452)
- glyoxal: CHEBI:34779; formula C2H2O2, charge 0; SMILES O=CC=O
- succinate [succinate(2−)]: CHEBI:30031; formula C4H4O4, charge -2; SMILES O=C([O-])CCC(=O)[O-]
- CO2 [carbon dioxide]: CHEBI:16526; formula CO2, charge 0; SMILES O=C=O
Reaction SMILES (left to right): *O[C@H]1C[C@H](N2C=CC3=NC=CN3C2=O)O[C@@H]1COP(*)(=O)[O-].O=C([O-])CCC(=O)C(=O)[O-].O=O.[H]O[H]>>*O[C@H]1C[C@H](N2C=CC(N)=NC2=O)O[C@@H]1COP(*)(=O)[O-].[H]C(=O)C([H])=O.O=C([O-])CCC(=O)[O-].O=C=O
Status: approved, chemically balanced.

Enzymes curated in Swiss-Prot (7 proteins, 4 organisms):
- Homo sapiens (Human): ALKBH2, DNA oxidative demethylase ALKBH2 (Q6NS38; physiological direction left-to-right; experimental; PMID:25797601); ALKBH3, Alpha-ketoglutarate-dependent dioxygenase alkB homolog 3 (Q96Q83; physiological direction left-to-right; experimental; PMID:25797601)
- Bos taurus (Bovine): ALKBH3, Alpha-ketoglutarate-dependent dioxygenase alkB homolog 3 (Q32L00; physiological direction left-to-right; by similarity); ALKBH2, DNA oxidative demethylase ALKBH2 (Q58DM4; physiological direction left-to-right; by similarity)
- Mus musculus (Mouse): Alkbh2, DNA oxidative demethylase ALKBH2 (Q6P6J4; physiological direction left-to-right; by similarity); Alkbh3, Alpha-ketoglutarate-dependent dioxygenase alkB homolog 3 (Q8K1E6; physiological direction left-to-right; by similarity)
- Rattus norvegicus (Rat): Alkbh3, Alpha-ketoglutarate-dependent dioxygenase alkB homolog 3 (Q5XIC8; physiological direction left-to-right; by similarity)

Literature: PMID:22079122, PMID:25797601
